Organism: Candida maltosa (Yeast)

Sub-pathway: L-leucine from 3-methyl-2-oxobutanoate
Step 2 of 4: 3-isopropylmalate dehydratase, gene LEU1, UniProt Q00464, EC 4.2.1.33
  (2R,3S)-3-isopropylmalate = (2S)-2-isopropylmalate [RHEA:32287]
  Cofactors: [4Fe-4S] cluster
Step 3 of 4: 3-isopropylmalate dehydrogenase, gene LEU2, UniProt P07139, EC 1.1.1.85
  (2R,3S)-3-isopropylmalate + NAD(+) = 4-methyl-2-oxopentanoate + CO2 + NADH [RHEA:32271]
  Cofactors: Mg(2+), Mn(2+)
  Location: Cytoplasm
  Function: Catalyzes the oxidation of 3-carboxy-2-hydroxy-4-methylpentanoate (3-isopropylmalate) to 3-carboxy-4-methyl-2-oxopentanoate. The product decarboxylates to 4-methyl-2 oxopentanoate.

Pathway: L-leucine biosynthesis (amino-acid biosynthesis) in Candida maltosa (Yeast).
